Class: enzyme

Ligands:
1. A101-(CONH2)-B322 (inhibitor, inhibition; pIC50 6.7; human; PMID 30855951)
2. compound 8a [PMID: 35500474] (inhibitor, inhibition; pIC50 6.4; human; PMID 35500474)

Target: poly(ADP-ribose) polymerase family member 15
Family: Mono-ADP-ribosylating PARPs
Genes: human PARP15